Rules of Engagement for Base Excision Repair in Chromatin
Rules of Engagement for Base Excision Repair in Chromatin. Ian D. Odell, et al. J Cell Physiol. ;228(2):258-266. PMC3468691, Figure 2

Reactive oxygen species (ROS), in this case generated by exposure to γ-radiation (yellow lightning), can produce single and multiple clustered base damages (red stars), and single strand DNA breaks (SSBs). As depicted in the left-most diagram and in , most oxidatively damaged bases and AP sites are repaired in an error-free manner by short-patch BER (pathway 1). SSBs generated as intermediates during BER appear to remain bound by DNA glycosylases (blue) or APE until displaced by the next enzyme in the BER pathway, and are thus protected from PARP1 (green triangle) binding. Binding of PARP1 to de novo-generated SSBs channels substrates into the single-strand break repair pathway (pathway 2). Pathway 3 depicts the generation of a double strand DNA break (DSB) via replication up to a SSB. DSBs are also produced during the attempted, near simultaneous BER of closely opposed lesions (pathway 4). In either case, DSBs trigger what is now commonly called the DNA damage response (DDR), which encompasses both homology-directed repair (HDR) and non-homologous end joining (NHEJ) pathways.

Text mining of the figure suggests these Homo sapiens genes: DDR1, GATA3, PARP1, DDR2
